ModelSEED biochemistry: compounds

Pep-Ile-or-Leu-or-Val-Phe-Gly-His (cpd36783): formula C21H24N7O6R3, charge 0; SMILES *[NH2+][C@@H](*)C(=O)N[C@@H](*)C(=O)N[C@@H](Cc1ccccc1)C(=O)NCC(=O)N[C@@H](Cc1c[nH]cn1)C(=O)[O-]; synonyms a peptide with a C-terminal Ile/Leu/Val-Phe-Gly-His motif; MetaCyc Pep-Ile-or-Leu-or-Val-Phe-Gly-His; reaction: H2O + Pep-Ile-or-Leu-or-Val-Phe-Gly-His-Asp <=> Peptide-with-N-terminal-Aspartate + Pep-Ile-or-Leu-or-Val-Phe-Gly-His (rxn48394)
5prime-hydroxy-3priime-methoxyflavonoids (cpd36785): synonyms a 5'-hydroxy-3'-methoxyflavonoid; MetaCyc 5prime-hydroxy-3priime-methoxyflavonoids; reaction: S-Adenosyl-L-methionine + 5prime-hydroxy-3priime-methoxyflavonoids <=> S-Adenosyl-homocysteine + 35-di-O-methylflavonoids (rxn40658)
N-Ac-L-methionyl-L-lysyl-Protein (cpd36787): formula C13H25N3O3RS, charge 1; SMILES *C(=O)[C@H](CCCC[NH3+])NC(=O)[C@H](CCSC)NC(C)=O; synonyms Ac-Met-Lys(1+) residue; N-acetylmethionyllysyl(1+) residue; N-terminal N(alpha)-acetyl-L-methionyl-L-lysine residue; a [protein]-N-terminal-Nalpha-acetyl-L-methionyl-L-lysine; an N-terminal Nalpha-acetyl-L-methionyl-L-lysyl-[protein]; MetaCyc N-Ac-L-methionyl-L-lysyl-Protein; ChEBI 133406
Ganglioside-GD1c (cpd36788): formula C67H111N4O39R, charge -2; SMILES *C(=O)N[C@@H](CO[C@@H]1O[C@H](CO)[C@@H](O[C@@H]2O[C@H](CO)[C@H](O[C@@H]3O[C@H](CO)[C@H](O)[C@H](O[C@@H]4O[C@H](CO)[C@H](O)[C@H](O[C@]5(C(=O)[O-])C[C@H](O)[C@@H](NC(C)=O)C([C@H](O)[C@@H](CO)O[C@]6(C(=O)[O-])C[C@H](O)[C@@H](NC(C)=O)C([C@H](O)[C@H](O)CO)O6)O5)[C@H]4O)[C@H]3NC(C)=O)[C@H](O)[C@H]2O)[C@H](O)[C@H]1O)[C@H](O)/C=C/CCCCCCCCCCCCC; synonyms IV3(Neu5Ac)2Gg4Cer; Neu5Acalpha(2,8)Neu5Acalpha(2,3)Galbeta(1,3)GalNAcbeta(1,4)Galbeta(1,4)Glcbeta1Cer; a ganglioside GD1c; MetaCyc Ganglioside-GD1c; reaction: CMP-N-acetylneuraminate + Ganglioside-GM1b <=> CMP + H+ + Ganglioside-GD1c (rxn46293)
CBP-Calcium (cpd36789): formula Ca3R, charge 6; SMILES [Ca+2]~[*](~[Ca+2])~[Ca+2]; synonyms a Ca2+-loaded apo-[coelenterazine-binding protein]; MetaCyc CBP-Calcium; reaction: 3 Ca2+ + Coelenterazine-CBP <=> Coelenterazines + CBP-Calcium (rxn45078)
Aliphatic-desulfoglucosinolates (cpd36791): formula C7H12NO6RS, charge 0; SMILES */C(=N/O)S[C@@H]1O[C@H](CO)[C@@H](O)[C@H](O)[C@H]1O; synonyms an aliphatic desulfoglucosinolate; MetaCyc Aliphatic-desulfoglucosinolates; reaction: 3-phosphoadenylylsulfate + Aliphatic-desulfoglucosinolates <=> Adenosine 3-5-bisphosphate + H+ + Glucosinolates (rxn46212)
Branched-L-arabinans (cpd36792): formula C40H64O33R2, charge 0; SMILES *OC[C@@H]1O[C@@H](OC[C@@H]2O[C@@H](OC[C@@H]3O[C@@H](OC[C@@H]4O[C@@H](OC[C@@H]5O[C@@H](OC[C@@H]6O[C@@H](O*)[C@H](O)[C@H]6O)[C@H](O)[C@H]5O)[C@H](O[C@@H]5O[C@@H](CO)[C@H](O)[C@H]5O)[C@H]4O)[C@H](O)[C@H]3O)[C@H](O)[C@H]2O[C@@H]2O[C@@H](CO)[C@H](O)[C@H]2O)[C@H](O)[C@H]1O; synonyms an alpha(1,5)-L-arabinan with alpha(1,2) and alpha(1,3) branching; MetaCyc Branched-L-arabinans; reaction: H2O + Branched-L-arabinans <=> alpha-L-Arabinose + Alpha-1-3-Branched-Arabinans (rxn42699)
L-sorbopyranose-1-phosphate (cpd36794): formula C6H11O9P, charge -2; SMILES O=P([O-])([O-])OCC1(O)OC[C@H](O)[C@@H](O)[C@@H]1O; InChIKey HXRNACQBNUPKDX-AMVSKUEXSA-L; synonyms L-sorbopyranose 1-phosphate; MetaCyc L-sorbopyranose-1-phosphate; reaction: H+ [inside] + L-Sorbose [outside] + PTSH-PHOSPHORYLATED [inside] <=> Protein-Histidines [inside] + L-sorbopyranose-1-phosphate [inside] (rxn46089)
N-terminal-N-Ac-glycine (cpd36795): formula C4H6NO2R, charge 0; SMILES *C(=O)CNC(C)=O; synonyms N-terminal N(alpha)-acetylglycine residue; a [protein] N-terminal Nalpha-acetyl-glycine; an N-terminal Nalpha-acetyl-glycyl-[protein]; MetaCyc N-terminal-N-Ac-glycine; ChEBI 133369; reaction: Acetyl-CoA + N-terminal-glycine <=> CoA + H+ + N-terminal-N-Ac-glycine (rxn48372)
N-terminal-N-Ac-L-Serine-Histone-2A (cpd36796): formula C5H8NO3R, charge 0; SMILES *C(=O)[C@H](CO)NC(C)=O; synonyms an N-terminal Nalpha-acetyl-L-seryl-[histone H2A]; MetaCyc N-terminal-N-Ac-L-Serine-Histone-2A; reaction: Acetyl-CoA + N-terminal-L-Serine-Histone-H2A <=> CoA + H+ + N-terminal-N-Ac-L-Serine-Histone-2A (rxn46198)
4-Hydroxysphing-8Z-enine-ceramides (cpd36798): formula C19H35NO4R2, charge 0; SMILES *CCCCCCCCC/C=C\CCC[C@@H](O)[C@@H](O)[C@H](CO)NC(*)=O; synonyms a cis-4-hydroxysphing-8-enine-ceramide; an (8Z)-4-hydroxy-sphing-8-enine-ceramide; MetaCyc 4-Hydroxysphing-8Z-enine-ceramides; reaction: O2 + 2 H+ + 2 FERROCYTOCHROME-B5 + Phytoceramides <=> 2 H2O + 2 FERRICYTOCHROME-B5 + 4-Hydroxysphing-8Z-enine-ceramides (rxn43251)
L-sorbofuranse-1-phosphate (cpd36799): formula C6H11O9P, charge -2; SMILES O=P([O-])([O-])OCC1(O)O[C@@H](CO)[C@@H](O)[C@@H]1O; InChIKey RHKKZBWRNHGJEZ-AMVSKUEXSA-L; synonyms L-sorbofuranose 1-phosphate; MetaCyc L-sorbofuranse-1-phosphate; reaction: H+ [inside] + PTSH-PHOSPHORYLATED [inside] + L-sorbofuranose [outside] <=> Protein-Histidines [inside] + L-sorbofuranse-1-phosphate [inside] (rxn42000)
L-arginyl-L-Glutamyl-Peptides (cpd36800): formula C11H21N5O4R, charge 1; SMILES *C(=O)[C@H](CCC(=O)[O-])NC(=O)[C@@H]([NH3+])CCC[NH+]=C(N)N; synonyms an N-terminal L-arginiyl-L-glutamyl-[protein]; MetaCyc L-arginyl-L-Glutamyl-Peptides
L-1-PHOSPHATIDYL-THREONINE (cpd36801): formula C9H13NO10PR2, charge -1; SMILES *C(=O)OC[C@H](COP(=O)([O-])O[C@H](C)[C@H]([NH3+])C(=O)[O-])OC(*)=O; synonyms PtdThr; a 1-phosphatidyl-threonine; a 3-O-sn-phosphatidyl-L-threonine; a phosphatidyl-L-threonine; a phosphatidylthreonine; an L-1-phosphatidylthreonine; MetaCyc L-1-PHOSPHATIDYL-THREONINE; reaction: L-Threonine + CDPDIACYLGLYCEROL <=> CMP + H+ + L-1-PHOSPHATIDYL-THREONINE (rxn46617)
Kinesin-Microtubules-Complex (cpd36804): synonyms a kinesin-microtubules complex; MetaCyc Kinesin-Microtubules-Complex
Caspase-8-Substrates (cpd36806): formula C6H7N2O5R3, charge 0; SMILES *[NH2+][C@@H](CC(=O)[O-])C(=O)N[C@@H](*)C(=O)O*; synonyms a caspase-8 substrate; MetaCyc Caspase-8-Substrates; reaction: H2O + Caspase-8-Substrates <=> H+ + Peptides-holder + Peptide-with-C-terminal-Aspartate (rxn42514)
Peptide-with-penultimate-Glycine (cpd36807): formula C6H8N3O4R3, charge 0; SMILES *[NH2+][C@@H](*)C(=O)NCC(=O)N[C@@H](*)C(=O)[O-]; synonyms a peptide with a penultimate glycine; MetaCyc Peptide-with-penultimate-Glycine; reaction: H2O + Peptide-with-penultimate-Glycine <=> alpha-Amino acid + Peptide-with-C-terminal-Glycine (rxn43306)
3-vinyl-bacteriochlorophyllide-d (cpd36811): formula C33H28MgN4O3R3, charge -1; SMILES *Cc1c2c3[n]4c1=CC1=[N]5->[Mg]46<-[N]4=C(C=3CC2=O)[C@@H](CCC(=O)[O-])[C@H](C)C4=Cc2c(C)c(C=C)c([n]26)C=C5C(C)=C1CC(*)*; synonyms a 3-vinyl chlorophyllide d; MetaCyc 3-vinyl-bacteriochlorophyllide-d; reaction: CPD-18866 <=> H2O + 3-vinyl-bacteriochlorophyllide-d (rxn45691)
Beta-OH-Tyr-S-NovH (cpd36815): formula C23H36N4O11PR2S, charge 1; SMILES *[NH2+][C@@H](COP(=O)([O-])OCC(C)(C)[C@@H](O)C(=O)NCCC(=O)NCCSC(=O)[C@@H]([NH3+])[C@H](O)c1ccc(O)cc1)C(*)=O; synonyms (R)-3-hydroxy-L-tyrosine-S-[NovH protein]; (R)-beta-hydroxy-L-tyrosine-S-[NovH protein]; MetaCyc Beta-OH-Tyr-S-NovH; reaction: NADP + Beta-OH-Tyr-S-NovH <=> NADPH + 2 H+ + Beta-keto-Tyr-S-NovH (rxn42280)
Unwound-RNA (cpd36818): synonyms an unwound RNA; MetaCyc Unwound-RNA; reaction: H2O + ATP + Wound-RNA <=> ADP + Phosphate + H+ + Unwound-RNA (rxn42836)
Peptide-with-C-terminal-Lysine-Lysine (cpd36819): formula C14H29N5O4R2, charge 2; SMILES *[NH2+][C@@H](*)C(=O)N[C@@H](CCCC[NH3+])C(=O)N[C@@H](CCCC[NH3+])C(=O)[O-]; synonyms a peptide with L-lysine-L-lysine at the C-terminal; MetaCyc Peptide-with-C-terminal-Lysine-Lysine; reaction: H2O + Peptides-with-Lys-Lys-bond <=> N-Terminal amino acid + Peptide-with-C-terminal-Lysine-Lysine (rxn46308)
Peptide-with-C-terminal-L-alanine (cpd36820): formula C5H8N2O3R2, charge 0; SMILES *[NH2+][C@@H](*)C(=O)N[C@@H](C)C(=O)[O-]; synonyms a [peptide] with a C-terminal L-alanine; MetaCyc Peptide-with-C-terminal-L-alanine; reaction: H2O + Peptide-with-C-terminal-L-alanine <=> L-Alanine + Peptides-holder (rxn44784)
FeS-Proteins-Oxidized (cpd36822): synonyms an oxidized Fe-S protein; an oxidized iron-sulfur protein; MetaCyc FeS-Proteins-Oxidized; reaction: Red-FADH2-Flavoproteins + FeS-Proteins-Oxidized <=> 2 H+ + FeS-Proteins-Reduced + Ox-FAD-Flavoproteins (rxn45730)
CPD-20644 (cpd36823): formula C13H15N5O5R, charge -1; SMILES *[C@H](NC(=O)[C@H](Cc1c[nH]cn1)NC(=O)[C@@H]1CCC(=O)N1)C(=O)[O-]; synonyms a pyroglutamyl-histidyl-L-amino acid tripeptide; pGlu-His-Xaa; MetaCyc CPD-20644; reaction: H2O + CPD-20644 <=> 2 H+ + 5-Oxoproline + CPD-20645 (rxn40998)
5-Methyl-2-thiouracil54-in-tRNA (cpd36830): formula C10H12N2O11P2R2S, charge -2; SMILES *OP(=O)([O-])OC[C@H]1O[C@@H](n2cc(C)c(=O)[nH]c2=S)[C@H](O)[C@@H]1OP(=O)([O-])O*; synonyms a 5-methyl-2-thiouracil54 in tRNA; a tRNA containing 5-methyl-2-thiouracil54; MetaCyc 5-Methyl-2-thiouracil54-in-tRNA; reaction: H2O + ATP + Thiocarboxyadenylated-ThiS-Proteins + tRNA-containing-5Me-uridine54 <=> PPi + AMP + H+ + Thi-S + 5-Methyl-2-thiouracil54-in-tRNA (rxn44709)
L-methionyl-L-phenylalanyl-Protein (cpd36831): formula C14H20N2O2RS, charge 1; SMILES *C(=O)[C@H](Cc1ccccc1)NC(=O)[C@@H]([NH3+])CCSC; synonyms Met-Phe(1+) residue; N-terminal L-methionyl-L-phenylalanine residue; an N-terminal-L-methionyl-L-phenylalanyl-[protein]; methionylphenylalanyl(1+) residue; MetaCyc L-methionyl-L-phenylalanyl-Protein; ChEBI 133383; reaction: Acetyl-CoA + L-methionyl-L-phenylalanyl-Protein <=> CoA + H+ (rxn43094)
L-phenylalanyl-L-arginyl-Protein (cpd36832): formula C15H24N5O2R, charge 2; SMILES *C(=O)[C@H](CCC[NH+]=C(N)N)NC(=O)[C@@H]([NH3+])Cc1ccccc1; synonyms L-phenylalanyl-L-arginyl-[protein]; MetaCyc L-phenylalanyl-L-arginyl-Protein; reaction: H+ + Charged-PHE-tRNAs + Protein-N-terminal-L-Arginine <=> PHE-tRNAs + L-phenylalanyl-L-arginyl-Protein (rxn42859)
a-radical-of-luteolin-7-iOi-diglucuronid (cpd36833): formula C27H21O18, charge -4; SMILES [O]c1ccc(-c2cc(=O)c3c([O-])cc(OC4O[C@H](C(=O)[O-])[C@@H](O)[C@H](O)[C@H]4O[C@@H]4O[C@H](C(=O)[O-])[C@@H](O)[C@H](O)[C@H]4O)cc3o2)cc1[O-]; InChIKey GBZWMUPVORAWBY-HBUFFLJYSA-J; synonyms a radical of luteolin-7-O-diglucuronide; MetaCyc a-radical-of-luteolin-7-iOi-diglucuronid; reaction: H2O2 + 2 Luteolin 7-O-beta-D-diglucuronide => 2 H2O + 4 H+ + 2 a-radical-of-luteolin-7-iOi-diglucuronid (rxn45879)
Antigen-ALey (cpd36834): formula C34H57N2O24R, charge 0; SMILES *O[C@@H]1O[C@H](CO)[C@@H](O[C@H]2O[C@H](CO)[C@H](O)[C@H](O[C@H]3O[C@H](CO)[C@H](O)[C@H](O)[C@H]3NC(C)=O)[C@H]2O[C@@H]2O[C@@H](C)[C@@H](O)[C@@H](O)[C@@H]2O)[C@H](O[C@@H]2O[C@@H](C)[C@@H](O)[C@@H](O)[C@@H]2O)[C@H]1NC(C)=O; synonyms a blood group ALey antigen; an A (Lewis y) histo-blood group epitope; MetaCyc Antigen-ALey; reaction: GDP-beta-L-fucose + Type-2-A-antigen <=> GDP + H+ + Antigen-ALey (rxn47919)
D-aldohexoses (cpd36837): synonyms a D-aldohexose; MetaCyc D-aldohexoses; reaction: H2O + Glycosyl-N-acylsphingosine <=> Ceramide + D-aldohexoses (rxn43709)
Protein-flavinated-threonines (cpd36838): formula C21H26N5O10PR2, charge 0; SMILES *[NH2+][C@H](C(*)=O)[C@@H](C)OP(=O)([O-])OCC(O)C(O)C(O)Cn1c2nc(=O)[nH]c(=O)c-2nc2cc(C)c(C)cc21; synonyms a [protein]-FMN-L-threonine; MetaCyc Protein-flavinated-threonines; reaction: FAD + Proteins-L-Threonines <=> AMP + H+ + Protein-flavinated-threonines (rxn48468)
Peptidyl-Dipeptidase-B-Substrates (cpd36841): formula C6H7N3O4R4, charge 0; SMILES *[NH2+][C@@H](*)C(=O)N[C@@H](*)C(=O)N[C@@H](*)C(=O)[O-]; synonyms a peptidyl-dipeptidase B substrate; MetaCyc Peptidyl-Dipeptidase-B-Substrates; reaction: H2O + Peptidyl-Dipeptidase-B-Substrates <=> DIPEPTIDES + Peptides-holder (rxn48407)
G-5-ppp-mRNA (cpd36845): formula C10H12N5O14P3R, charge -3; SMILES *OP(=O)([O-])OP(=O)([O-])OP(=O)([O-])OC[C@H]1O[C@@H](n2cnc3c(=O)[nH]c(N)nc32)[C@H](O)[C@@H]1O; MetaCyc G-5-ppp-mRNA; reaction: GDP + mRNAs-with-5-triphosphate <=> PPi + G-5-ppp-mRNA (rxn47185)